Compound: Cys-Gly
KEGG compound C01419
Also called: L-Cysteinylglycine

[Properties]
- Formula: C5H10N2O3S
- Exact mass: 178.0412
- Mol weight: 178.21

[Reactions]
- Glutathione + H2O <=> Cys-Gly + L-Glutamate (R00494, EC 3.4.19.13)
- Cys-Gly + H2O <=> L-Cysteine + Glycine (R00899, EC 3.4.11.1, 3.4.11.2)
- Glutathione + L-Amino acid <=> Cys-Gly + (5-L-Glutamyl)-L-amino acid (R01262, EC 2.3.2.2)
- Glutathione <=> Cys-Gly + 5-Oxoproline (R11861, EC 4.3.2.7)
- N-(4-Oxoglutaryl)-L-cysteinylglycine + H2O <=> 2-Oxoglutarate + Cys-Gly (R12024, EC 3.5.1.128)

[Pathways]
- Glutathione metabolism (map00480)
- Metabolic pathways (map01100)

[Cross-references]
- CAS: 19246-18-5
- PubChem: 4606
- ChEBI: 4047
- J-GLOBAL: J36.789C
